A comprehensive illustration of Androgen signaling, one-carbon metabolism, and metabolic phenotype
Urinary metabolites for urological cancer detection: a review on the application of volatile organic compounds for cancers. Qin Gao, et al. Am J Clin Exp Urol. 2019;7(4):232-248. PMC6734043, F4

A comprehensive illustration of Androgen signaling, one-carbon metabolism, and metabolic phenotype. (A) One-carbon metabolism involves a complex network with four pathways: (1) folate cycle; (2) methionine cycle; (3) transsulfuration pathway; (4) sarcosine pathway. In the prostate, androgens and the AR regulate the activity/expression of several enzymes involved in the one-carbon metabolism pathway. Enzyme abbreviations are as follows: SARDH: Sarcosine Dehydrogenase; SHMT: Serine hydroxymethyltransferase; GNMT: Glycine-N-methyltransferase; MTHFR: Methylene tetrahydrofolate reductase; MAT: Methionine adenosyltransferase; AHCY: S-adenosylhomocysteine hydrolase; CBS: Cystathionine beta-synthase; CTH: cystathione gamma-lyase or gamma-cystathionase. (B) Hypothetical cycle of metabolism involving glycine, serine, ethanolamine, choline, and betaine. [] (C) Enhanced lipogenesis, arising from increased activities of fatty acid biosynthetic enzymes (including ACC1, FASN, and stearoyl CoA desaturase (SCD1)), is a metabolic hallmark of many cancer cells. [-] In addition, the plasma membrane of normal cells is characterized by an asymmetric distribution of various phospholipids over two membrane leaflet. PE resides in the inner leaflet facing the cytosol. The disrupted membrane asymmetry of cancer cell exposes PE to extracellular space. Furthermore, PE is also highly exposed on endothelium cells in tumor vasculature. PA, phosphatidic acid; PC, phosphatidylcholine; DAG, diacylglycerol; CDP-ethanolamine, Cytidine diphosphate ethanolamine.
